Alanine, aspartate and glutamate metabolism in Pseudomonas aeruginosa UCBPP-PA14
Subsystem of Pseudomonas aeruginosa UCBPP-PA14 (BioModels MODEL2106110001), a genome-scale metabolic model of Pseudomonas aeruginosa UCBPP-PA14. It holds 11 reactions and 29 genes.

1. Alanine racemase (rxn00283), EC 5.1.1.1
   L-Alanine ⇌ D-Alanine  (cytosol)
   Genes: dadX or alr
   Rhea 20249, 20250; KEGG R00401; MetaNetX MNXR626
   Note: *JAB 07/16/14 - corrected subsystem assignment; JAB 02/18/14 - PA4930 added as isozyme to improve gene essentiality predictions

2. D-Amino acid dehydrogenase (rxn08291), EC 1.4.99.1
   H2O + FAD + D-Alanine → NH3 + Pyruvate + FADH2  (cytosol)
   Genes: dadA
   MetaNetX MNXR82105
   Note: *JAB 07/16/14 - corrected subsystem assignment; JAB 02/04/14 - MetaCyc indicates likely irreversibility

3. L-alanine transaminase (rxn00191), EC 2.6.1.2
   2-Oxoglutarate + L-Alanine ⇌ Pyruvate + L-Glutamate  (cytosol)
   Genes: yfbQ
   Rhea 19453, 19454; KEGG R00258; MetaNetX MNXR32635

4. Glutamate racemase (rxn00193), EC 5.1.1.3
   L-Glutamate ⇌ D-Glutamate  (cytosol)
   Genes: murI
   Rhea 12813, 12814; KEGG R00260; MetaNetX MNXR31606

5. D-amino acid oxidase (rxn04092), EC 1.4.3.3, 1.4.3.19
   H2O + O2 + D-Alanine → NH3 + Pyruvate + H2O2  (cytosol)
   Genes: PA14_06960 or PA14_45170 or PA14_44210 or PA14_19400 or PA14_70100 or PA14_60270 or PA14_51040 or PA14_39720 or PA14_14010 or hcnC or PA14_47850 or PA14_44260 or PA14_19770 or PA14_67970 or ordL
   KEGG R05861
   Note: *JAB 07/16/14 - corrected subsystem assignment

6. D-alanine-D-alanine ligase (reversible) (rxn00851), EC 6.3.2.4
   ATP + 2 D-Alanine → ADP + Phosphate + H+ + Ala-Ala  (cytosol)
   Genes: ddlB or ddlA
   Rhea 11224, 11225; KEGG R01150; MetaNetX MNXR614
   Note: *JAB 07/16/14 - corrected subsystem assignment; JAB 02/03/14 - Metacyc indicates this direction is favored, removing reversible rxn13802 originally used in recon3

7. glutaminase (rxn00189), EC 3.5.1.2, 3.5.1.38, 6.3.5.5
   H2O + L-Glutamine → NH3 + L-Glutamate  (cytosol)
   Genes: glsA
   KEGG R00256

8. UDP-N-acetylmuramoyl-L-alanine synthetase (rxn02286), EC 6.3.2.8
   ATP + L-Alanine + UDP-MurNAc → ADP + Phosphate + H+ + UDP-N-acetylmuramoyl-L-alanine  (cytosol)
   Genes: murC
   Rhea 23372, 23373; KEGG R03193; MetaNetX MNXR55986

9. Asparagine synthase (glutamine-hydrolysing) (rxn00416), EC 6.3.5.4
   H2O + ATP + L-Aspartate + L-Glutamine → PPi + AMP + L-Glutamate + L-Asparagine + H+  (cytosol)
   Genes: phzH or asnB or asnB
   Rhea 12228, 12229; KEGG R00578; MetaNetX MNXR33036

10. L-asparaginase (rxn00342), EC 3.5.1.1, 3.5.1.38
   H2O + L-Asparagine → NH3 + L-Aspartate  (cytosol)
   Genes: ansA or ansB
   KEGG R00485

11. L-aspartase (rxn00347), EC 3.5.1.38, 4.3.1.1
   L-Aspartate ⇌ NH3 + Fumarate  (cytosol)
   Genes: aspA
   KEGG R00490